MNXR113787: L-asparagine,2-oxoglutarate:oxygen oxidoreductase (3-hydroxylating)

Reaction: L-asparagine (MNXM1107821) + 2-oxoglutarate (MNXM1368744) + O2 (MNXM735438) = CO2 (MNXM13) + succinate (MNXM25) + (2S,3S)-3-hydroxyasparagine (MNXM6009)
Mass and charge balanced.
Compounds:
- L-asparagine (MNXM1107821; chebi:58048), C4H8N2O3, charge 0, SMILES NC(=O)C[C@H]([NH3+])C(=O)[O-]
- 2-oxoglutarate (MNXM1368744; chebi:16810), C5H4O5, charge -2, SMILES O=C([O-])CCC(=O)C(=O)[O-]
- O2 (MNXM735438; chebi:15379), O2, charge 0, SMILES O=O
- CO2 (MNXM13; chebi:16526), CO2, charge 0, SMILES O=C=O
- succinate (MNXM25; chebi:30031), C4H4O4, charge -2, SMILES O=C([O-])CCC(=O)[O-]
- (2S,3S)-3-hydroxyasparagine (MNXM6009; chebi:58850), C4H8N2O4, charge 0, SMILES NC(=O)[C@@H](O)[C@H]([NH3+])C(=O)[O-]
EC numbers: 1.14.11.39 (L-asparagine oxygenase)

The same reaction in each source database:
- KEGG R10446 (L-asparagine,2-oxoglutarate:oxygen oxidoreductase (3-hydroxylating)): L-Asparagine + 2-Oxoglutarate + Oxygen <=> (2S,3S)-3-Hydroxyasparagine + Succinate + CO2
- MetaCyc RXN-14123: 2-oxoglutarate + L-asparagine + dioxygen => (3S)-3-hydroxy-L-asparagine + succinate + CO2
- Rhea 25772: L-asparagine + 2-oxoglutarate + O2 = (2S,3S)-3-hydroxyasparagine + succinate + CO2
- ModelSEED rxn40243 (L-asparagine,2-oxoglutarate:oxygen oxidoreductase (3-hydroxylating)): O2 + 2-Oxoglutarate + L-Asparagine = CO2 + Succinate + (2S,3S)-3-Hydroxyasparagine
